L-arginine degradation via ADI pathway in Clostridium perfringens (strain SM101 / Type A)

Class: Amino-acid degradation

Sub-pathway: carbamoyl phosphate from L-arginine
Step 1 of 2: Arginine deiminase, gene arcA (CPR_0157), UniProt Q0SWK6, EC 3.5.3.6
  L-arginine + H2O = L-citrulline + NH4(+) [RHEA:19597]
  Location: Cytoplasm
  Evidence for the pathway: by sequence model
Step 2 of 2: Ornithine carbamoyltransferase, gene arcB (CPR_0158), UniProt Q0SWK5, EC 2.1.3.3
  carbamoyl phosphate + L-ornithine = L-citrulline + phosphate + H(+) [RHEA:19513]
  Location: Cytoplasm
  Evidence for the pathway: by sequence model
